Subunit: GFRA3
Organism: Homo sapiens

Complexes listed under this subunit:
1. GFRA3 x2, ARTN x2 [PDB; PDB:2gh0]